Organism: Oleidesulfovibrio alaskensis (strain ATCC BAA-1058 / DSM 17464 / G20) (Desulfovibrio alaskensis)

Sub-pathway: dimethylallyl diphosphate from (2E)-4-hydroxy-3-methylbutenyl diphosphate
Step 1 of 1: 4-hydroxy-3-methylbut-2-enyl diphosphate reductase, gene ispH (Dde_0390), UniProt Q316F5, EC 1.17.7.4
  isopentenyl diphosphate + 2 oxidized [2Fe-2S]-[ferredoxin] + H2O = (2E)-4-hydroxy-3-methylbut-2-enyl diphosphate + 2 reduced [2Fe-2S]-[ferredoxin] + 2 H(+) [RHEA:24488]
  dimethylallyl diphosphate + 2 oxidized [2Fe-2S]-[ferredoxin] + H2O = (2E)-4-hydroxy-3-methylbut-2-enyl diphosphate + 2 reduced [2Fe-2S]-[ferredoxin] + 2 H(+) [RHEA:24825]
  Cofactors: [4Fe-4S] cluster
  Evidence for the pathway: by sequence model

Pathway: dimethylallyl diphosphate biosynthesis (isoprenoid biosynthesis) in Oleidesulfovibrio alaskensis (strain ATCC BAA-1058 / DSM 17464 / G20) (Desulfovibrio alaskensis).
